An enzyme

[Reaction]
4-chlorophenylacetate + NADH + H+ + O2 = 3,4-dihydroxyphenylacetate + chloride + NAD+

[Reactions in KEGG]
4-Chlorophenylacetate + Oxygen + NADH + H+ <=> 3,4-Dihydroxyphenylacetate + Hydrochloric acid + NAD+ (R03306)

[Substrates]
4-chlorophenylacetate; NADH; H+; O2

[Products]
3,4-dihydroxyphenylacetate; chloride; NAD+

[Pathways]
Tyrosine metabolism (map00350)
Microbial metabolism in diverse environments (map01120)

The enzyme described above: 4-chlorophenylacetate 3,4-dioxygenase
EC 1.14.12.9
Class: Oxidoreductases > Acting on paired donors, with incorporation or reduction of molecular oxygen > With NADH or NADPH as one donor, and incorporation of two atoms of oxygen into the other donor
Systematic name: 4-chlorophenylacetate,NADH:oxygen oxidoreductase (3,4-hydroxylating, dechlorinating)

[Comment]
A system, containing a reductase and an iron-sulfur oxygenase, and no independent ferredoxin. Requires Fe2+. Also acts on 4-bromophenyl acetate.

[History]
EC 1.14.12.9 created 1989 as EC 1.13.99.4, transferred 1992 to EC 1.14.12.9

[References]
Markus A et al. Purification and some properties of component A of the 4-chlorophenylacetate 3,4-dioxygenase from Pseudomonas species strain CBS. J Biol Chem 261:12883-8 (1986) PMID:3745216
